Automatic matches of the figure's words to Homo sapiens gene names (unchecked): PSMD6, CALML4, GPR83, FZD9, TUBB2A, TUBA4A, TNFRSF1A, SNCA, RYR3, ADCY1, RTN4, ADCY7, ADCY4, PSMD1, PSMC2, PSMB2, PSMA3, PPP3R1, SDHA, PPP3CA, SDHB, ITPR1, COX6C, UQCRFS1, NDUFAB1, BACE2, CHRM3, TUBB, RTN3, PSMD14, CDK5, ATP6V1H, ATP6V1B2, ATP6V1C1, ATP6V1E1, ATP6V1C2, ATP6V0E1, ATP6AP1, PPA1

Caption: Pathway enrichment analysis of hub genes. Yellow nodes represent hub genes.
Paper: Molecular Signatures of Mitochondrial Complexes Involved in Alzheimer's Disease via Oxidative Phosphorylation and Retrograde Endocannabinoid Signaling Pathways. Fenqin Chen, et al. Oxid Med Cell Longev. 2022;2022:9565545. PMC9006080, F5
Pathway figure: Molecular Signatures of Mitochondrial Complexes Involved in Alzheimer's Disease via Oxidative Phosphorylation and Retrograde Endocannabinoid Signaling Pathways
